Pathway figure: New Progress in Basic Research of Macrophages in the Pathogenesis and Treatment of Low Back Pain
Paper: New Progress in Basic Research of Macrophages in the Pathogenesis and Treatment of Low Back Pain. Miaoheng Yan, et al. Front Cell Dev Biol. 2022;10:866857. PMC9163565, F3
Text mining of the figure suggests these Homo sapiens genes: TLR4, TNF, GDF3, IGF1, CCR2, CX3CR1, IL1B, ASIC3
Text mining of the figure suggests these Mus musculus genes: Tnf, Gdf3, Igf1, Ccr2, Cx3cr1, Asic3

Caption: Macrophages can chemotaxis and migrate to adjacent tissues of IVD such as paraspinal muscles, DRG, facet joints and fat; and then synthesize more pro-inflammatory factors such as TNF-α, IL-1β and IL-6, resulting in spinal cord hyperalgesia, inducing or exacerbating LBP. The macrophages toward M1 polarization will lead to the accumulation of lactic acid in muscle, and the decrease of PH value can up-regulate the expression of ASIC3. Macrophages infiltrating into the damaged DRG promote the secretion of inflammatory mediators and induce neurogenic pain; macrophages can infiltrate the facet joints, aggravate the inflammation and degeneration of the facet joints, and cause LBP. Macrophages are the main source of GDF3 in damaged tissues, and PPARY in macrophages can promote tissue repair and regeneration by regulating the expression of GDF3. Chemokines CX3CL1 and CCL2 recruit macrophages and bind to CX3CR1 and CCR on macrophages,respectively, inhibiting the release of IGF1 and aggravating the inflammatory response; the chemokine MCP-1 could bind to CCR2, inducing and aggravating inflammation. The LPS acting on TLR4 in macrophages will lead to increased release of pro-inflammatory factors through the NF-KB signaling pathway.
